# OATP3A1
Class: transporter
Family: SLCO family of organic anion transporting polypeptides
Genes: human SLCO3A1; mouse Slco3a1; rat Slco3a1

Ligands:
- [3H]PGE2 (non-selective; human)
- [3H]estrone-3-sulphate (non-selective; human)